Reaction: 2 H(+) + [Pyruvate dehydrogenase (acetyl-transferring)] + phosphate = [Pyruvate dehydrogenase (acetyl-transferring)] phosphate + H2O
Mass and charge balanced.
Compounds:
- H(+) (MNXM1; mnx:PROTON), H, charge 1, SMILES [H+]
- [Pyruvate dehydrogenase (acetyl-transferring)] (MNXM96103; keggC:C01256), C4H6N2O3*2, charge 0, SMILES [*]NC(=O)[C@H](CO)NC([*])=O
- phosphate (MNXM9; chebi:43474), HO4P, charge -2, SMILES [H]OP(=O)([O-])[O-]
- [Pyruvate dehydrogenase (acetyl-transferring)] phosphate (MNXM92072; keggC:C01293), C4H7N2O6P*2, charge 0, SMILES [*]NC(=O)[C@H](COP(=O)(O)O)NC([*])=O
- H2O (WATER; mnx:WATER), H2O, charge 0, SMILES [H]O[H]

The same reaction in each source database:
- KEGG: [Pyruvate dehydrogenase (acetyl-transferring)] phosphate + H2O <=> [Pyruvate dehydrogenase (acetyl-transferring)] + Orthophosphate
- ModelSEED: H2O + [Pyruvate dehydrogenase (acetyl-transferring)] phosphate = Phosphate + [Pyruvate dehydrogenase (acetyl-transferring)]

Names: [pyruvate dehydrogenase (lipoamide)]-phosphate phosphohydrolase; [Pyruvate dehydrogenase (lipoamide)]-phosphate phosphohydrolase; R03450; [pyruvate dehydrogenase (acetyl-transferring)]-phosphatase
EC numbers: 3.1.3.43 ([pyruvate dehydrogenase (acetyl-transferring)]-phosphatase)
Source identifiers: KEGG R03450, ModelSEED rxn06384
MetaNetX MNXR108180
